Electrochemical Gating of Tricarboxylic Acid Cycle in Electricity-Producing Bacterial Cells of Shewanella
Electrochemical Gating of Tricarboxylic Acid Cycle in Electricity-Producing Bacterial Cells of Shewanella . Shoichi Matsuda, et al. PLoS One. 2013;8(8):e72901. PMC3748093, F1

Left, Activation of TCA cycle in cells grown at 0.0 V. Right, Deactivation of TCA cycle in cells grown at 0.4 V.
